EC 1.8.4.2: protein-disulfide reductase (glutathione) (BRENDA) (part 4 of 4)
Reaction: 2 glutathione +

Protein in Desulfovibrio vulgaris: studied in [Garcin 2012]
Natural substrates and products in Desulfovibrio vulgaris: GSH + protein-disulfide -> GSSG + protein-dithiol [Garcin 2012]
Substrates and products in Desulfovibrio vulgaris: GSH + 5,5'-dithiobis(nitrobenzoic acid) -> ? [Garcin 2012]; the enzyme is unable to reduce insulin [Garcin 2012]
Localisation in Desulfovibrio vulgaris: cytoplasm [Garcin 2012]
Variants in Desulfovibrio vulgaris: H33G (the mutant shows a loss of the capacity of the protein to isomerize, or shuffle, incorrect disulfides of scrambled RNase A yielding 10% active RNase A only) [Garcin 2012]
Cloning in Desulfovibrio vulgaris: expressed in Escherichia coli TG1 and Rosetta-gami cells [Garcin 2012]
Purification in Desulfovibrio vulgaris: nickel-nitrilotriacetic acid column chromatography [Garcin 2012]
Names used in Desulfovibrio vulgaris: desulfothioredoxin [Garcin 2012]; Dtrx [Garcin 2012]; TDOR [Garcin 2012]; thiol disulfide oxidoreductase [Garcin 2012]

Protein in Actinomyces oris: A0A0M3KL32 [Luong 2017a, Luong 2017b]
Function in Actinomyces oris: physiological function (reoxidation of MdbA involves bacterial vitamin K epoxide reductase-like protein that contains four cysteine residues, C93/C101 and C175/C178. Mutation C101A in this protein results in a high molecular weight complex of MdbA and bacterial vitamin K epoxide reductase-like protein) [Luong 2017a]; metabolism (posttranslocational protein folding in the Gram-positive biofilm-forming actinobacterium Actinomyces oris is mediated by membrane-bound thiol-disulfide oxidoreductase, MdbA, which catalyzes oxidative folding of nascent polypeptides transported by the Sec translocon. Reoxidation of MdbA involves a bacterial vitamin K epoxide reductase (VKOR)-like protein that contains four cysteine residues, C93/C101 and C175/C178, with the latter forming a canonical CXXC thioredoxin-like motif. Topological view of the Actinomyces oris membrane-spanning protein VKOR with these four exoplasmic cysteine residues that participate in MdbA reoxidation. Like deletion of the VKOR gene, alanine replacement of individual cysteine residues abrogates polymicrobial interactions and biofilm formation, concomitant with the failure to form adhesive pili on the bacterial surface. Mutational analysis of VKOR function, overview. The C93 residue of VKOR is postulated to form a mixed disulfide bond with MdbA) [Luong 2017b]; VKOR-mediated reactivation of MdbA appears to be conserved in the Actinobacteria. Formation of the MdbA-VKOR mixed disulfide complex requires C93. The signal of this MdbA-VKOR complex is greatly diminished when the sample is treated with 2-mercaptoethanol. The complex is not found when both C93 and C101 are mutated to alanine. The results suggest that when C101 is mutated, VKOR forms a complex with MdbA via the VKOR C93 residue [Luong 2017b]; physiological function (posttranslocational protein folding in the Gram-positive biofilm-forming actinobacterium Actinomyces oris is mediated by membrane-bound thiol-disulfide oxidoreductase, MdbA, which catalyzes oxidative folding of nascent polypeptides transported by the Sec translocon) [Luong 2017b]
Localisation in Actinomyces oris: membrane (membrane-bound enzyme) [Luong 2017b]
Variants in Actinomyces oris: C101A (site-directed mutagenesis, the mutation of the cysteine at position 101 to alanine results in a high-molecular-weight complex that is positive for MdbA and VKOR by immunoblotting and is absent in other alanine substitution mutants and the C93A/C101A double mutation and after treatment with the reducing agent 2-mercaptoethanol) [Luong 2017b]
Names used in Actinomyces oris: MdbA [Luong 2017b]; membrane-bound thiol-disulfide oxidoreductase [Luong 2017b]; thiol-disulfide oxidoreductase [Luong 2017b]

Protein in Brassica napus: studied in [Heuck 1997]
Reaction and mechanism in Brassica napus: 2 glutathione + protein-disulfide = glutathione-disulfide + protein-dithiol (mechanism) [Heuck 1997]
Substrates and products in Brassica napus: dithiothreitol + protein disulfide <=> ? (protein disulfide: insulin or thioredoxin) [Heuck 1997]
Inhibitors (-) in Brassica napus: Ca2+ (no inhibition) [Heuck 1997]; Mg2+ (no inhibition) [Heuck 1997]
Specific activity in Brassica napus: fluorometric assay method [Heuck 1997]
pH optimum in Brassica napus: 7.9 (thioredoxin) [Heuck 1997]
pH range in Brassica napus: 6.2-8.4 [Heuck 1997]

Protein in Wuchereria bancrofti: A0A088FMA5 [Chauhan 2016]
Substrates and products in Wuchereria bancrofti: insulin disulfide + dithiothreitol -> insulin + dithiothreitol disulfide [Chauhan 2016]
Variants in Wuchereria bancrofti: C58S (complete loss of oxidoreductase activtiy) [Chauhan 2016]; C95S (complete loss of oxidoreductase activtiy) [Chauhan 2016]
Subunits in Wuchereria bancrofti: x * 17000, SDS-PAGE [Chauhan 2016]
Crystal structure in Wuchereria bancrofti: homology modeling.Csteine residues, Cys58 and Cys95 come in close proximity in the tertiary structure with pKa value 9. The residues are involved in the disulfide oxidoreductase catalytic activity [Chauhan 2016]
Names used in Wuchereria bancrofti: mcrophage migration inhibitory factor-2 [Chauhan 2016]; Mif-2 [Chauhan 2016]

Protein in Campylobacter jejuni subsp. jejuni: isoform DsbA2 [Grabowska 2014]
Substrates and products in Campylobacter jejuni subsp. jejuni: insulin disulfide + dithiothreitol -> insulin + dithiothreitol disulfide [Grabowska 2014]
Function in Campylobacter jejuni subsp. jejuni: physiological function (isoform DsbA1 is essential for the motility and autoagglutination phenotypes, and plays a critical role in the oxidative folding of alkaline phosphatase PhoX) [Grabowska 2014]; physiological function (loss of isoform DsbA2 has no impact on motility and autoagglutination phenotypes. DsbA2 is crucial for the activity of arylsulfotransferase AstA) [Grabowska 2014]
Crystal structure in Campylobacter jejuni subsp. jejuni: homology modeling [Grabowska 2014]
Names used in Campylobacter jejuni subsp. jejuni: DsbA1 [Grabowska 2014]; DsbA2 [Grabowska 2014]

Protein in Corynebacterium diphtheriae: DIP1880 (Q6NFK7) [Reardon-Robinson 2015]
Function in Corynebacterium diphtheriae: physiological function (gene deletion results in a severe growth defect at 37°C. By electron microscopy, the MdbA mutant is indistinguishable from wild-type at 30°C. At 37°C, the mutant becomes chained, clumped and coccoid in appearance. The mutant also fails to assemble pilus structures and is greatly defective in toxin production) [Reardon-Robinson 2015]
Crystal structure in Corynebacterium diphtheriae: to 1.77 A resolution. The structure harbors a thioredoxin-like domain and an extended alpha-helical domain [Reardon-Robinson 2015]
Cloning in Corynebacterium diphtheriae: expression in Escherichia coli [Reardon-Robinson 2015]
Names used in Corynebacterium diphtheriae: DIP1880 [Reardon-Robinson 2015]; MdbA [Reardon-Robinson 2015]

Protein in Saccharomyces cerevisiae ATCC 204508: COA6 (Q3E846) [Soma 2019]
Natural substrates and products in Saccharomyces cerevisiae ATCC 204508: 2 glutathione + COX2-disulfide -> glutathione-disulfide + COX2-dithiol [Soma 2019]; 2 glutathione + protein-disulfide -> glutathione-disulfide + protein-dithiol [Soma 2019]; 2 glutathione + SCO1-disulfide -> glutathione-disulfide + SCO1-dithiol [Soma 2019]; COA6 interacts with COX2 and SCO proteins in vivo [Soma 2019]
Substrates and products in Saccharomyces cerevisiae ATCC 204508: yeast Coa6 interacts with both Sco1 and Sco2 [Soma 2019]

Protein in Cricetulus griseus: chinese hamster [Biaglow 2000]
Inhibitors (-) in Cricetulus griseus: 1,3-Bis(2-chloroethyl)-1-nitrosourea [Biaglow 2000]; arsenite [Biaglow 2000]; Phenylarsine oxide [Biaglow 2000]
Source tissue in Cricetulus griseus: ovary [Biaglow 2000]

Protein in Brevibacillus brevis: gene bdb [Ishihara 1995]
Reaction and mechanism in Brevibacillus brevis: 2 glutathione + protein-disulfide = glutathione-disulfide + protein-dithiol (C-X-X-C motif in active site for disulfide bonding, either oxidizing, reducing and isomerising activity) [Ishihara 1995]
Localisation in Brevibacillus brevis: extracellular (cell periphery) [Ishihara 1995]
Cloning in Brevibacillus brevis: overexpression from plasmid in Bacillus brevis, DNA sequence analysis [Ishihara 1995]
Purification in Brevibacillus brevis: recombinant enzyme [Ishihara 1995]

Protein in Brevibacillus choshinensis: studied in [Tanaka 2003, Tanaka 2005]
Localisation in Brevibacillus choshinensis: membrane [Tanaka 2005]
Cloning in Brevibacillus choshinensis: successfully expressed in Brevibacillus choshinensis extracellularly using the secretion vector pNCMO2, and in Escherichia coli intracellularly with an amino-terminal His-tag. Coexpression of CatA protein with recombinant hEGF in the Brevibacillus choshinensis production system increases the yield of native hEGF [Tanaka 2003]
Names used in Brevibacillus choshinensis: CatA protein [Tanaka 2003]; ccdA associated thiol-disulfide oxidoreductase [Tanaka 2005]

Protein in Triticum aestivum: studied in [Osipova 2007]
Substrates and products in Triticum aestivum: addition of GSH-dependent protein disulfide oxidoreductase to flour significantly increases dough extensibility (from 17 to 49% for cultivars with different quality), which implies the ability of the enzyme to disrupt disulfide bonds in high-molecular-weight gluten polymers [Osipova 2007]
Source tissue in Triticum aestivum: caryopsis [Osipova 2007]; kernel (activity increases to the 3rd week after anthesis) [Osipova 2007]
Names used in Triticum aestivum: GSH-dependent protein disulfide oxidoreductase [Osipova 2007]

Protein in Helicobacter pylori: HP_0231 (O25017) [Roszczenko 2015]
Substrates and products in Helicobacter pylori: apocytochrome c + glutathione disulfide -> apocytochrome c disulfide + 2 glutathione [Roszczenko 2015]
Function in Helicobacter pylori: physiological function (a significant portion of protein HP_0377 is present in the oxidized form in an HP_0231 mutant) [Roszczenko 2015]
Cloning in Helicobacter pylori: expression in Escherichia coli [Roszczenko 2015]
Names used in Helicobacter pylori: HP_0231 [Roszczenko 2015]

Protein in Corynebacterium matruchotii ATCC 14266: studied in [Luong 2018]
Natural substrates and products in Corynebacterium matruchotii ATCC 14266: 2 glutathione + pilin FimA-disulfide -> glutathione-disulfide + pilin FimA-dithiol [Luong 2018]; 2 glutathione + protein-disulfide -> glutathione-disulfide + protein-dithiol [Luong 2018]
Substrates and products in Corynebacterium matruchotii ATCC 14266: 2 glutathione + pilin FimA-disulfide -> glutathione-disulfide + pilin FimA-dithiol (recombinant FimA expressed in Escherichia coli) [Luong 2018]; MdbACm directly catalyzes disulfide bond formation in proteins in vitro [Luong 2018]

Protein in Streptococcus gordonii ATCC 35105 / Streptococcus gordonii BCRC 15272 / Streptococcus gordonii CH1 / Streptococcus gordonii Challis / Streptococcus gordonii DL1 / Streptococcus gordonii V288: SGO_2006 (A8AZP5) [Jalal 2019]
Natural substrates and products in Streptococcus gordonii ATCC 35105 / Streptococcus gordonii BCRC 15272 / Streptococcus gordonii CH1 / Streptococcus gordonii Challis / Streptococcus gordonii DL1 / Streptococcus gordonii V288: 2 glutathione + protein AtlS-disulfide -> glutathione-disulfide + protein AtlS-dithiol [Jalal 2019]; 2 glutathione + protein-disulfide -> glutathione-disulfide + protein-dithiol [Jalal 2019]
Substrates and products in Streptococcus gordonii ATCC 35105 / Streptococcus gordonii BCRC 15272 / Streptococcus gordonii CH1 / Streptococcus gordonii Challis / Streptococcus gordonii DL1 / Streptococcus gordonii V288: oxidase activity of SdbA, thiol-disulfide oxidoreductase-associated lipoprotein SdbB, and CcdA2 is analyzed in the RNase A refolding assay. In this assay, denatured and reduced RNase A is incubated with the test protein, and the activity of refolded RNase A to cleave cCMP is monitored at A296. The disulfide exchange reactions between SdbA and SdbB and between SdbA and CcdA2 are performed [Jalal 2019]

Protein in Aeropyrum pernix: studied in [D'Ambrosio 2005]
Crystal structure in Aeropyrum pernix: crystallized at 25°C using the hanging-drop vapour-diffusion method, crystals belong to the space group I222 or I2(1)2(1)2(1), with unit-cell parameters a = 90.59, b = 102.43, c = 128.96 A [D'Ambrosio 2005]
Cloning in Aeropyrum pernix: overexpressed in Escherichia coli [D'Ambrosio 2005]

Protein in Haemophilus influenzae: DsbA homologous [Fabianek 2000]; DsbA homologous; Por gene [Loferer 1994]

Protein in Vibrio cholerae serotype O1: DsbA homologous [Fabianek 2000]; tcpG gene; DsbA homologous [Loferer 1994]

Protein in Helicobacter pylori ATCC 700392: HP_0231 (O25017) [Roszczenko 2015]
Substrates and products in Helicobacter pylori ATCC 700392: apocytochrome c + glutathione disulfide -> apocytochrome c disulfide + 2 glutathione [Roszczenko 2015]

Protein in Rhodobacter capsulatus ATCC BAA-309 / Rhodobacter capsulatus NBRC 16581 / Rhodobacter capsulatus SB1003: RCAP_rcc01743 (D5AU49) [Onder 2017]
Natural substrates and products in Rhodobacter capsulatus ATCC BAA-309 / Rhodobacter capsulatus NBRC 16581 / Rhodobacter capsulatus SB1003: 2 glutathione + protein-disulfide -> glutathione-disulfide + protein-dithiol [Onder 2017]

Protein in Dickeya chrysanthemi / Dickeya chrysanthemi DsbA homologous / Klebsiella sp. / Klebsiella sp. DsbA homologous / Pectobacterium carotovorum / Pectobacterium carotovorum DsbA homologous / Salmonella enterica subsp. enterica serovar Enteritidis / Salmonella enterica subsp. enterica serovar Enteritidis DsbA homologous / Salmonella enterica subsp. enterica serovar Typhimurium / Salmonella enterica subsp. enterica serovar Typhimurium DsbA homologous / Shigella flexneri / Shigella flexneri DsbA homologous / Yersinia pestis / Yersinia pestis DsbA homologous: DsbA homologous [Fabianek 2000]

Protein in Haemophilus influenzae DsbA homologous / Vibrio cholerae serotype O1 DsbA homologous: DsbA homologous [Fabianek 2000, Loferer 1994]

Protein in Legionella pneumophila / Legionella pneumophila DsbA homologous: dsbA (P50024) (DsbA homologous) [Fabianek 2000]

Protein in Lelliottia amnigena / Lelliottia amnigena DsbA homologous: dsbI (Q9XDP0) (DsbA homologous) [Fabianek 2000]

Protein in Pseudomonas aeruginosa / Pseudomonas aeruginosa DsbA homologous: dsbA (P0C2B2) (DsbA homologous) [Fabianek 2000]

Protein in Pseudomonas syringae / Pseudomonas syringae DsbA homologous: dsbA (O52376) (DsbA homologous) [Fabianek 2000]

Substrates and products in Mycobacterium tuberculosis Rv3219: GSH + protein disulfide -> GSSG + protein-dithiol [Garg 2007]

Protein in Aeropyrum pernix DSM 11879: studied in [D'Ambrosio 2005]

Protein in Streptococcus gordonii SecCR1: studied in [Davey 2016]

Protein in Corynebacterium diphtheriae ATCC 700971: DIP1880 (Q6NFK7) [Reardon-Robinson 2015]

References:
[Fabianek 2000] Fabianek, R.A.; Hennecke, H.; Thony-Meyer, L. Periplasmic protein thiol:disulfide oxidoreductases of Escherichia coli (2000), FEMS Microbiol. Rev., 24, 303-316.
[Biaglow 2000] Biaglow, J.E.; Donahue, J.; Tuttle, S.; Held, K.; Chrestensen, C.; Mieyal, J. A method for measuring disulfide reduction by cultured mammalian cells: relative contributions of glutathione-dependent and glutathione-independent mechanisms (2000), Anal. Biochem., 281, 77-86.
[Loferer 1994] Loferer, H.; Hennecke, H. Protein disulfide oxidoreductases in bacteria (1994), Trends Biochem. Sci., 19, 169-171.
[Heuck 1997] Heuck, A.P.; Wolosiuk, R.A. Di-fluoresceinthiocarbamyl-insulin: A fluorescent substrate for the assay of protein disulfide oxidoreductase activity (1997), Anal. Biochem., 248, 94-101.
[Ishihara 1995] Ishihara, T.; Tomita, H.; Hasegawa, Y.; Tsukagoshi, N.; Yamagata, H.; Udaka, S. Cloning and characterization of the gene for a protein thiol-disulfide oxidoreductase in Bacillus brevis (1995), J. Bacteriol., 177, 745-749.
[Tanaka 2003] Tanaka, R.; Mizukami, M.; Ishibashi, M.; Tokunaga, H.; Tokunaga, M. Cloning and expression of the ccdA-associated thiol-disulfide oxidoreductase (catA) gene from Brevibacillus choshinensis: stimulation of human epidermal growth factor production (2003), J. Biotechnol., 103, 1-10.
[Garg 2007] Garg, S.K.; Suhail Alam, M.; Soni, V.; Radha Kishan, K.V.; Agrawal, P. Characterization of Mycobacterium tuberculosis WhiB1/Rv3219 as a protein disulfide reductase (2007), Protein Expr. Purif., 52, 422-432.
[Tanaka 2005] Tanaka, R.; Mizukami, M.; Tokunaga, M. Novel processing and localization of catA, ccdA associated thiol-disulfide oxidoreductase, in protein hyper-producing bacterium Brevibacillus choshinensis (2005), Protein Pept. Lett., 12, 95-98.
[Osipova 2007] Osipova, S.; Permyakov, A.; Mitrofanova, T.; Trufanov, V.; Ermakova, M.; Chistyakova, A.; Pshenichnikova, T. GSH-dependent protein disulfide oxidoreductase of wheat grain: activity in maturing wheat kernels, and relationship with rheological properties of dough (2007), Cereal Res. Commun., 35, 1477-1486.
[Garcin 2012] Garcin, E.B.; Bornet, O.; Elantak, L.; Vita, N.; Pieulle, L.; Guerlesquin, F.; Sebban-Kreuzer, C. Structural and mechanistic insights into unusual thiol disulfide oxidoreductase (2012), J. Biol. Chem., 287, 1688-1697.
[D'Ambrosio 2005] D'Ambrosio, K.; De Simone, G.; Pedone, E.; Rossi, M.; Bartolucci, S.; Pedone, C. Crystallization and preliminary X-ray diffraction studies of a protein disulfide oxidoreductase from Aeropyrum pernix K1 (2005), Acta Crystallogr. Sect. F, 61, 335-336.
[Chauhan 2016] Chauhan, N.; Hoti, S.L. Role of cysteine-58 and cysteine-95 residues in the thiol di-sulfide oxidoreductase activity of macrophage migration inhibitory factor-2 of Wuchereria bancrofti (2016), Acta Trop., 153, 14-20 .
[Roszczenko 2015] Roszczenko, P.; Grzeszczuk, M.; Kobierecka, P.; Wywial, E.; Urbanowicz, P.; Wincek, P.; Nowak, E.; Jagusztyn-Krynicka, E. Helicobacter pylori HP0377, a member of the Dsb family, is an untypical multifunctional CcmG that cooperates with dimeric thioldisulfide oxidase HP0231 (2015), BMC Microbiol., 15, 135 .
[Davey 2016] Davey, L.; Halperin, S.; Lee, S. Mutation of the thiol-disulfide oxidoreductase SdbA activates the CiaRH two-component system, leading to bacteriocin expression shutdown in Streptococcus gordonii (2016), J. Bacteriol., 198, 321-331 .
[Luong 2017a] Luong, T.; Reardon-Robinson, M.; D.Siegel, S.; Ton-That, H. Reoxidation of the thiol-disulfide oxidoreductase MdbA by a bacterial vitamin K epoxide reductase in the biofilm-forming actinobacterium Actinomyces oris (2017), J. Bacteriol., 199, e00817 .
[Reardon-Robinson 2015] Reardon-Robinson, M.E.; Osipiuk, J.; Jooya, N.; Chang, C.; Joachimiak, A.; Das, A.; Ton-That, H. A thiol-disulfide oxidoreductase of the Gram-positive pathogen Corynebacterium diphtheriae is essential for viability, pilus assembly, toxin production and virulence (2015), Mol. Microbiol., 98, 1037-1050 .
[Grabowska 2014] Grabowska, A.D.; Wywial, E.; Dunin-Horkawicz, S.; Lasica, A.M.; Woesten, M.M.; Nagy-Staron, A.; Godlewska, R.; Bocian-Ostrzycka, K.; Pienkowska, K.; Laniewski, P.; Bujnicki, J.M.; van Putten, J.P.; Jagusztyn-Krynicka, E.K. Functional and bioinformatics analysis of two Campylobacter jejuni homologs of the thiol-disulfide oxidoreductase, DsbA (2014), PLoS ONE, 9, e106247 .
[Luong 2017b] Luong, T.T.; Reardon-Robinson, M.E.; Siegel, S.D.; Ton-That, H. Reoxidation of the thiol-disulfide oxidoreductase MdbA by a bacterial vitamin K epoxide reductase in the biofilm-forming actinobacterium actinomyces oris (2017), J. Bacteriol., 199, e00817-16 .
[Soma 2019] Soma, S.; Morgada, M.N.; Naik, M.T.; Boulet, A.; Roesler, A.A.; Dziuba, N.; Ghosh, A.; Yu, Q.; Lindahl, P.A.; Ames, J.B.; Leary, S.C.; Vila, A.J.; Gohil, V.M. COA6 is structurally tuned to function as a thiol-disulfide oxidoreductase in copper delivery to mitochondrial cytochrome c oxidase (2019), Cell Rep., 29, 4114-4126.e5 .
[Onder 2017] Onder, O.; Verissimo, A.F.; Khalfaoui-Hassani, B.; Peters, A.; Koch, H.G.; Daldal, F. Absence of thiol-disulfide oxidoreductase DsbA impairs cbb3-type cytochrome c oxidase biogenesis in Rhodobacter capsulatus (2017), Front. Microbiol., 8, 2576 .
[Luong 2018] Luong, T.T.; Tirgar, R.; Reardon-Robinson, M.E.; Joachimiak, A.; Osipiuk, J.; Ton-That, H. Structural basis of a thiol-disulfide oxidoreductase in the hedgehog-forming actinobacterium Corynebacterium matruchotii (2018), J. Bacteriol., 200, e00783-17 .
[Jalal 2019] Jalal, N.A.; Davey, L.; Halperin, S.A.; Lee, S.F. Identification of redox partners of the thiol-disulfide oxidoreductase SdbA in Streptococcus gordonii (2019), J. Bacteriol., 201, e00030-19 .